MNXR165309: sucrose-4-isovalerate 2-isovaleroyltransferase

Reaction: 3-methylbutanoyl-CoA + 4-(3-methylbutanoyl)sucrose = 2,4-di(3-methylbutanoyl)sucrose + CoA
Mass and charge balanced.
Compounds:
- 3-methylbutanoyl-CoA (MNXM1363975; chebi:57345), C26H40N7O17P3S, charge -4, SMILES CC(C)CC(=O)SCCNC(=O)CCNC(=O)[C@H](O)C(C)(C)COP(=O)([O-])OP(=O)([O-])OC[C@H]1O[C@@H](N2C=NC3=C2N=CN=C3N)[C@H](O)[C@@H]1OP(=O)([O-])[O-]
- 4-(3-methylbutanoyl)sucrose (MNXM683063; metacycM:CPD-19018), C17H30O12, charge 0, SMILES CC(C)CC(=O)O[C@H]1[C@H](O)[C@@H](O)[C@@H](O[C@]2(CO)O[C@H](CO)[C@@H](O)[C@@H]2O)O[C@@H]1CO
- 2,4-di(3-methylbutanoyl)sucrose (MNXM683042; metacycM:CPD-19120), C22H38O13, charge 0, SMILES CC(C)CC(=O)O[C@H]1[C@@H](O[C@]2(CO)O[C@H](CO)[C@@H](O)[C@@H]2O)O[C@H](CO)[C@@H](OC(=O)CC(C)C)[C@@H]1O
- CoA (MNXM727276; chebi:57287), C21H32N7O16P3S, charge -4, SMILES CC(C)(COP(=O)([O-])OP(=O)([O-])OC[C@H]1O[C@@H](N2C=NC3=C2N=CN=C3N)[C@H](O)[C@@H]1OP(=O)([O-])[O-])[C@@H](O)C(=O)NCCC(=O)NCCS
EC numbers: 2.3.1

The same reaction in each source database:
- MetaCyc RXN18C3-42 (sucrose-4-isovalerate 2-isovaleroyltransferase): 4-(3-methylbutanoyl)sucrose + 3-methylbutanoyl-CoA => 2,4-di(3-methylbutanoyl)sucrose + coenzyme A
